MNXR116603: RXN-10948.c

Reaction: 1D-myo-inositol 1,4,5-trisphosphate + H(+) + ADP = ATP + 1D-myo-inositol 4,5-bisphosphate
Mass and charge balanced.
EC numbers: 2.7.1.151 (inositol-polyphosphate multikinase)

The same reaction in each source database:
- MetaCyc RXN-10948: D-myo-inositol (4,5)-bisphosphate + ATP => H+ + D-myo-inositol (1,4,5)-trisphosphate + ADP
- ModelSEED rxn21251 (RXN-10948.c): ATP + D-myo-Inositol 4,5-bisphosphate = ADP + H+ + Ins(1,4,5)P3
